Reaction: H2O + GATE-16 <-> L-Phenylalanine + MKWM...ENTFG (SABIO-RK)

Homo sapiens: Cysteine endopeptidases (EC 3.4.22), GABARAPL2 (P60520), ATG4A (Q8WYN0). Source: A high-throughput FRET-based assay for determination of Atg4 activity (PMID 22302004).
  - GATE-16 + H2O => MKWM...ENTFG + L-Phenylalanine; rate law Michaelis-Menten; recombinant; pH 7.5, 37 °C; kcat/Km(GATE-16) 1310 M^-1 s^-1, concentration(GATE-16) 0 to 8e-06 M, concentration(unknown compound) 0.0025 mg/ml, Km(GATE-16) 0.000428 ± 3.1e-05 M
Homo sapiens: Cysteine endopeptidases (EC 3.4.22), GABARAPL2 (P60520), ATG4B (Q9Y4P1). Source: A high-throughput FRET-based assay for determination of Atg4 activity (PMID 22302004).
  - H2O + GATE-16 => MKWM...ENTFG + L-Phenylalanine; rate law Michaelis-Menten; recombinant; pH 7.5, 37 °C; kcat/Km(GATE-16) 2.21e+05 M^-1 s^-1, concentration(unknown compound) 0.0005 mg/ml, concentration(GATE-16) 0 to 8e-06 M, Km(GATE-16) 0.000142 ± 1.6e-05 M